Regulon: RutR regulon
Species: Alteromonas macleodii 'Deep ecotype'
Database: RegPrecise 3
Biological process: Pyrimidine utilization
Effector: Uracil
Regulator family: TetR
Regulator locus tag: MADE_02513
Regulog: RutR - Alteromonadales
Regulator type: Transcription factor
Regulation mode: repressor
Size: 13 genes in 6 operons
Method: comparative genomics reconstruction; positions are relative to the first gene's start codon

Regulated operons:
- pbuT. Site: AGTTGACTAATTGGTCAGTT at -71 (score 5.7). Genes: pbuT (MADE_02510): Xanthine/uracil permease.
- omp1. Site: ACTTGACCATGTGGTCAGGT at -207 (score 5.7). Genes: omp1 (MADE_00733): putative TonB-dependent outer membrane transporter.
- omp2. Site: AGTTGACCAACTGGTTAAGT at -124 (score 5.2). Genes: omp2 (MADE_02502): putative TonB-dependent outer membrane transporter.
- xdhA-xdhB-xdhC-pucL-pucM-guaD-COG3748. Site: AATTGACCATTTGGTCTACT at -83 (score 5.8). Genes: xdhA (MADE_02515): Xanthine dehydrogenase, iron-sulfur cluster and FAD-binding subunit A (1.17.1.4); xdhB (MADE_02516): Xanthine dehydrogenase, molybdenum binding subunit (EC 1.17.1.4); xdhC (MADE_02517): XdhC protein (assists in molybdopterin insertion into xanthine dehydrogenase); pucL (MADE_02518): Uricase (EC 1.7.3.3); pucM (MADE_02519): Hydroxyisourate hydrolase (EC 3.5.2.17); guaD (MADE_02520): Guanine deaminase (EC 3.5.4.3); COG3748 (MADE_02521): hypothetical protein, COG3748.
- pbuT2. Site: AACAGACCAGTTGGTCAACA at -353 (score 5.5). Genes: pbuT2 (MADE_02501): Xanthine/uracil permease.
- udk-nupX. Site: AACTGACCACTTGGAGAACT at -183 (score 4.9). Genes: udk (MADE_00730): Uridine kinase (EC 2.7.1.48); nupX (MADE_00729): Nucleoside permease.
